# cyanophycin synthetase
KEGG ortholog K03802
Symbol: cphA
EC: 6.3.2.29, 6.3.2.30

[Functional classification]
* KEGG Orthology (KO) > Not Included in Pathway or Brite > Unclassified: metabolism > Enzymes with EC numbers
* Enzymes > 6. Ligases > 6.3  Forming carbon-nitrogen bonds > 6.3.2  Acid-D-amino-acid ligases (peptide synthases) > 6.3.2.29  cyanophycin synthase (L-aspartate-adding)
* Enzymes > 6. Ligases > 6.3  Forming carbon-nitrogen bonds > 6.3.2  Acid-D-amino-acid ligases (peptide synthases) > 6.3.2.30  cyanophycin synthase (L-arginine-adding)

[Genes in model organisms]
* Synechocystis sp. PCC 6803: slr2002

[Cross-references]
* COG: COG1181
* GO: 0071160 0071161

[References]
* Aboulmagd E et al. Molecular characterization of the cyanophycin synthetase from Synechocystis sp. strain PCC6308. Arch Microbiol 174:297-306 (2000) doi:10.1007/s002030000206
* Ziegler K et al. Molecular characterization of cyanophycin synthetase, the enzyme catalyzing the biosynthesis of the cyanobacterial reserve material multi-L-arginyl-poly-L-aspartate (cyanophycin). Eur J Biochem 254:154-9 (1998) PMID:9652408
